Pathway: lipoprotein biosynthesis (N-acyl transfer)
Organism: Treponema pallidum (strain DSM 117211 / Nichols)

Class: Protein modification

Member: Apolipoprotein N-acyltransferase 1, gene lnt1 (TP_0252), UniProt O83279, EC 2.3.1.269
  N-terminal S-1,2-diacyl-sn-glyceryl-L-cysteinyl-[lipoprotein] + a glycerophospholipid = N-acyl-S-1,2-diacyl-sn-glyceryl-L-cysteinyl-[lipoprotein] + a 2-acyl-sn-glycero-3-phospholipid + H(+) [RHEA:48228]
  Location: Cell inner membrane; Multi-pass membrane protein
  Evidence for the pathway: by sequence model
Member: Apolipoprotein N-acyltransferase 2, gene lnt2 (TP_0417), UniProt O83432, EC 2.3.1.269
  N-terminal S-1,2-diacyl-sn-glyceryl-L-cysteinyl-[lipoprotein] + a glycerophospholipid = N-acyl-S-1,2-diacyl-sn-glyceryl-L-cysteinyl-[lipoprotein] + a 2-acyl-sn-glycero-3-phospholipid + H(+) [RHEA:48228]
  Location: Cell inner membrane; Multi-pass membrane protein
  Evidence for the pathway: by sequence model
